Organism: Acinetobacter baylyi (strain ATCC 33305 / BD413 / ADP1)
Category: Metabolic

Summary
xx

Compounds and other labels in the diagram
1-Methylhistidine; tRNA(Ala)

Pathway: xx (PW123881)